A biochemical reaction

[Equation]
N-Monomethyl-2-aminoethylphosphonate + Acceptor + H2O <=> Phosphonoacetaldehyde + Methylamine + Reduced acceptor

[Compounds]
- H2O (C00001, H2O)
- Acceptor (C00028)
- Reduced acceptor (C00030)
- Methylamine (C00218, CH5N)
- Phosphonoacetaldehyde (C03167, C2H5O4P)
- N-Monomethyl-2-aminoethylphosphonate (C05679, C3H10NO3P)

[Pathways]
- Phosphonate and phosphinate metabolism (map00440)

This reaction is 2-(methylaminoethyl)phosphonate:acceptor oxidoreductase (phosphonoacetaldehyde-forming).
KEGG reaction R13438

[Enzymes]
- 2-(methylaminoethyl)phosphonate dehydrogenase (acceptor) (EC 1.5.99.16)

[Orthologs]
- 2-(methylaminoethyl)phosphonate dehydrogenase (acceptor) (pbfC, K28018)
